A KEGG ortholog group

## Pathways
  ABC transporters (map02010)

## Functional classification
  KEGG Orthology (KO) > Brite Hierarchies > Protein families: signaling and cellular processes > Transporters
  Transporters > ABC transporters, prokaryotic type > Phosphate and amino acid transporters > Putative lysine/arginine/ornithine/histidine/octopine transporter

This ortholog is putative lysine/arginine/ornithine/histidine/octopine transport system permease protein.
KEGG ortholog K23057

## Genes in model organisms
  Pseudomonas aeruginosa PAO1: PA5155

## Cross-references
  COG: COG4160
  TC: 3.A.1.3.23

## References
  Lu CD et al. Transcriptome analysis of the ArgR regulon in Pseudomonas aeruginosa. J Bacteriol 186:3855-61 (2004) doi:10.1128/JB.186.12.3855-3861.2004
  Johnson DA et al. High-throughput phenotypic characterization of Pseudomonas aeruginosa membrane transport genes. PLoS Genet 4:e1000211 (2008) doi:10.1371/journal.pgen.1000211
